FKBP1A (Homo sapiens): relations recorded in Comparative Toxicogenomics Database
Pathway Commons computed the links between genes from records about chemicals. Many just mean that two genes share a chemical or a treatment in the cited papers.

FKBP1A changes the state of ACVR1B [PMID 16720724]; SMAD7 [PMID 9215638, 9335507, 9346908, 9463378, 9679059, 9865696 and 11 more]; SMURF1 [PMID 9215638, 9335507, 9346908, 9463378, 9679059, 9865696 and 11 more].
FKBP1A has its expression controlled by INS [PMID 28628672]; TGFB1 [PMID 20864298, 30165855].
FKBP1A has its state changed by AQP7 [PMID 11972053, 32406909]; AQP9 [PMID 11972053, 19341753, 32406909]; AS3MT [PMID 28537708, 32406909]; CTSL [PMID 23968587, 32406909]; GSTO1 [PMID 16930657, 32406909]; OGA; PNP [PMID 12928150, 19248796, 32406909]; SLCO1B1 [PMID 16479312, 32406909].
FKBP1A is affected by 14-Deoxy-11,12-didehydroandrographolide [PMID 22101062]; 17beta-estradiol [PMID 30165855]; 3-isobutyl-1-methyl-7H-xanthine [PMID 28628672]; Aflatoxin B2 alpha [PMID 30157460]; Copper [PMID 24690739]; N(alpha)-methyl-L-tryptophan [PMID 31054353]; Selenium [PMID 19244175]; Tetrachlorobisphenol A [PMID 33582643, 36190352]; Vitamin E [PMID 19244175]; arsenite(3-) [PMID 23974009, 32406909]; asbestos [PMID 17297452]; atrazine [PMID 22378314]; benzene [PMID 14673790]; benzo[a]pyrene [PMID 27901495, 30157460]; bisphenol A [PMID 28628672, 29275510, 30816183, 30903817, 33221593, 37567409]; bleomycin A5 [PMID 21040473]; bortezomib [PMID 20977926]; butan-1-ol [PMID 29432896]; cadmium atom [PMID 33040242]; cadmium dichloride [PMID 33129824]; carmustine [PMID 15980968]; chloropicrin [PMID 26352163, 28476498]; cisplatin [PMID 27392435]; cobalt dichloride [PMID 19376846]; copper(II) sulfate [PMID 19549813].
FKBP1A is affected by dexamethasone [PMID 28628672]; disulfiram [PMID 24690739]; diuron [PMID 35967413]; doxorubicin [PMID 29803840]; enzyme inhibitor [PMID 23301498]; hydrogen peroxide [PMID 21179406]; indometacin [PMID 28628672]; ivermectin [PMID 32959892]; metformin [PMID 29309887]; methotrexate [PMID 24449571]; nickel atom [PMID 24768652, 25583101]; nickel sulfate [PMID 22714537]; ochratoxin A [PMID 29098329]; paclitaxel [PMID 29309887]; picoxystrobin [PMID 33512557]; pioglitazone [PMID 32589349]; sirolimus [PMID 18651095]; sodium arsenite [PMID 22714537]; tacrolimus hydrate [PMID 10361256, 16720724]; tert-butyl hydroperoxide [PMID 15336504]; valproic acid [PMID 23179753, 24383497, 24935251, 25192806, 25979313, 28001369]; wortmannin [PMID 36190352]; zoledronic acid [PMID 24714768]; zotarolimus.
FKBP1A is in a complex with ACVR1B; G3BP1.